Curated chemical-gene interactions, Comparative Toxicogenomics Database
Organism: Xenopus laevis

The compound results in decreased expression of mRNA:
- BMP4.S, FGF8.L, HOXA2.S, HOXB2.S, SOX9.S (PMID 27669663)

The compound results in increased expression of mRNA:
- HSP70 (PMID 23637088)

The compound affects the expression of mRNA:
- PAX6.L (PMID 23637088)

The compound results in increased activity of protein:
- THRB (PMID 28728110)

Interactions in context:
- the compound analog binds to and results in increased activity of NR1I2.L protein (PMID 12198127)
- the compound analog binds to and results in decreased activity of NR1I2.S protein (PMID 12198127)
- [the compound affects the susceptibility to Triiodothyronine] which results in increased activity of THRB protein (PMID 28728110)

Effects on cell and tissue processes:
- the compound results in decreased embryonic skeletal system morphogenesis, in Embryo, Nonmammalian, Branchial Region, Cartilage (PMID 27669663)
- the compound results in increased negative regulation of developmental pigmentation, in Embryo, Nonmammalian (PMID 27669663)
- the compound results in increased negative regulation of melanocyte differentiation, in Embryo, Nonmammalian, Head, Melanocytes (PMID 27669663)
- the compound results in decreased neural crest cell development, in Embryo, Nonmammalian, Branchial Region (PMID 27669663)

Compound: Chlorpyrifos (MeSH D004390)
